Ligand: RS-127445
Type: synthetic organic

Targets:
1. 5-HT2A receptor [HTR2A] (antagonist; pKi 6.0; human; PMID 15322733)
2. 5-HT2B receptor [HTR2B] (antagonist, selective; pKi 9.0-9.5; human; PMID 15322733, 10455251)
3. 5-HT2C receptor [HTR2C] (antagonist; pKi 6.3; human; PMID 15322733)